Reaction: N-terminal L-methionyl-L-threonyl-[protein] + acetyl-CoA = N-terminal N(alpha)-acetyl-L-methionyl-L-threonyl-[protein] + CoA
Not balanced or not checked.
Compounds:
- N-terminal L-methionyl-L-threonyl-[protein] (MNXM1090545; rheaG:12732)
- acetyl-CoA (MNXM1104266; chebi:57288), C23H34N7O17P3S, charge -4, SMILES CC(=O)SCCNC(=O)CCNC(=O)[C@H](O)C(C)(C)COP(=O)([O-])OP(=O)([O-])OC[C@H]1O[C@@H](N2C=NC3=C2N=CN=C3N)[C@H](O)[C@@H]1OP(=O)([O-])[O-]
- N-terminal N(alpha)-acetyl-L-methionyl-L-threonyl-[protein] (MNXM1090546; rheaG:12733)
- CoA (MNXM727276; chebi:57287), C21H32N7O16P3S, charge -4, SMILES CC(C)(COP(=O)([O-])OP(=O)([O-])OC[C@H]1O[C@@H](N2C=NC3=C2N=CN=C3N)[C@H](O)[C@@H]1OP(=O)([O-])[O-])[C@@H](O)C(=O)NCCC(=O)NCCS

The same reaction in each source database:
- Rhea: N-terminal L-methionyl-L-threonyl-[protein] + acetyl-CoA = N-terminal N(alpha)-acetyl-L-methionyl-L-threonyl-[protein] + CoA + H(+)

Names: N-terminal methionine N(alpha)-acetyltransferase NatE
EC numbers: 2.3.1.258 (N-terminal methionine N(alpha)-acetyltransferase NatE)
Source identifiers: Rhea 50576
MetaNetX MNXR169530
